MNXR146215: Retinal:NAD+ Oxidoreductase

Reaction: NADH + all-trans-retinoate + 2 H(+) = all-trans-retinal + NAD(+) + H2O
Mass and charge balanced.
Compounds:
- NADH (MNXM10; chebi:57945), C21H27N7O14P2, charge -2, SMILES NC(=O)C1=CN([C@@H]2O[C@H](COP(=O)([O-])OP(=O)([O-])OC[C@H]3O[C@@H](N4C=NC5=C4N=CN=C5N)[C@H](O)[C@@H]3O)[C@@H](O)[C@H]2O)C=CC1
- all-trans-retinoate (MNXM1364381; chebi:35291), C20H27O2, charge -1, SMILES CC1=C(/C=C/C(C)=C/C=C/C(C)=C/C(=O)[O-])C(C)(C)CCC1
- H(+) (MNXM1; mnx:PROTON), H, charge 1, SMILES [H+]
- all-trans-retinal (MNXM1364167; chebi:17898), C20H28O, charge 0, SMILES CC1=C(/C=C/C(C)=C/C=C/C(C)=C/C=O)C(C)(C)CCC1
- NAD(+) (MNXM8; chebi:57540), C21H26N7O14P2, charge -1, SMILES NC(=O)C1=CC=C[N+]([C@@H]2O[C@H](COP(=O)([O-])OP(=O)([O-])OC[C@H]3O[C@@H](N4C=NC5=C4N=CN=C5N)[C@H](O)[C@@H]3O)[C@@H](O)[C@H]2O)=C1
- H2O (WATER; mnx:WATER), H2O, charge 0, SMILES [H]O[H]
EC numbers: 1.2.1.36 (retinal dehydrogenase)

The same reaction in each source database:
- BiGG HMR_6647 (Retinal:NAD+ Oxidoreductase): 2 H+ + Nicotinamide adenine dinucleotide - reduced + Retinoate = H2O H2O + Nicotinamide adenine dinucleotide + All-trans-Retinal
- BiGG RADH (Retinal dehydrogenase): 2 H+ + Nicotinamide adenine dinucleotide - reduced + Retinoate = H2O H2O + Nicotinamide adenine dinucleotide + All-trans-Retinal
- KEGG R02123 (retinal:NAD+ oxidoreductase): Retinal + NAD+ + H2O <=> Retinoate + NADH + H+
- MetaCyc RETINAL-DEHYDROGENASE-RXN: all-trans-retinal + NAD+ + H2O => all-trans-retinoate + NADH + 2 H+
- Rhea 42080: all-trans-retinal + NAD(+) + H2O = all-trans-retinoate + NADH + 2 H(+)
- ModelSEED rxn01529 (retinal:NAD+ oxidoreductase; R02123; Retinal dehydrogenase; retinal dehydrogenase): H2O + NAD + Retinal = NADH + 2 H+ + Tretin M
- ModelSEED rxn33367 (Retinal dehydrogenase; retinal dehydrogenase; retinal:NAD+ oxidoreductase; rxn1040_p): H2O + NAD + Retinal = NADH + 2 H+ + Tretin M
- ModelSEED rxn33370 (Retinal dehydrogenase; retinal dehydrogenase; retinal:NAD+ oxidoreductase; rxn1040_x): H2O + NAD + Retinal = NADH + 2 H+ + Tretin M
- VMH HMR_6647: Water + Nicotinamide adenine dinucleotide + retinal => 2 h + Nicotinamide adenine dinucleotide - reduced + all-trans-retinoate
- VMH RADH: Water + Nicotinamide adenine dinucleotide + retinal => 2 h + Nicotinamide adenine dinucleotide - reduced + all-trans-retinoate
